ydgC to ydgE operon
Bacillus subtilis 168, SubtiWiki

Genes in order:
1. ydgC (BSU_05580): unknown
2. ydgD (BSU_05590): unknown
3. ydgE (BSU_05600): unknown
